# conserved hypothetical protein (PA0354)

Organism: Pseudomonas aeruginosa PAO1
Location: Cytoplasmic
Specific function: RNA binding, methyltransferase activity

## Gene Ontology
Function: RNA binding; methyltransferase activity